# gamma-tocotrienol lyase (decyclizing)
KEGG reaction R10624

## Equation
gamma-Tocotrienol <=> 6-Geranylgeranyl-2,3-dimethylbenzene-1,4-diol

## Compounds
  gamma-Tocotrienol (C14155, C28H42O2)
  6-Geranylgeranyl-2,3-dimethylbenzene-1,4-diol (C20738, C28H42O2)

## Substrate-product pairs
  gamma-Tocotrienol / 6-Geranylgeranyl-2,3-dimethylbenzene-1,4-diol (RC01911)

## Pathways
  Ubiquinone and other terpenoid-quinone biosynthesis (map00130)
  Metabolic pathways (map01100)
  Biosynthesis of secondary metabolites (map01110)

## Modules
  Tocopherol/tocotorienol biosynthesis, homogentisate + phytyl/geranylgeranyl-PP => tocopherol/tocotorienol (M00112)

## Enzymes
  tocopherol cyclase (EC 5.5.1.24)

## Orthologs
  tocopherol cyclase (VTE1, SXD1, K09834): Arabidopsis VTE1

## Cross-references
  RHEA: 38026
